chrysin
Chrysemys picta, Comparative Toxicogenomics Database, MeSH C043561

Interactions in context:
- chrysin binds to and results in increased activity of AR protein (PMID 33049310)
- chrysin binds to and results in increased activity of ESR1 protein (PMID 33049310)
- chrysin binds to and results in increased activity of THRA protein (PMID 33049310)
